Reaction: S-adenosyl-L-homocysteine + H(+) + (E)-coniferol = S-adenosyl-L-methionine + (E)-caffeyl alcohol
Mass and charge balanced.

The same reaction in each source database:
- KEGG: Caffeyl alcohol + S-Adenosyl-L-methionine <=> Coniferyl alcohol + S-Adenosyl-L-homocysteine
- ModelSEED: S-Adenosyl-L-methionine + Caffeyl alcohol = S-Adenosyl-homocysteine + H+ + Coniferol

Names: S-adenosyl-L-methionine:3,4-dihydroxy-trans-cinnamate 3-O-methyltransferase; 3-O-methyltransferase; R06575; S-adenosyl-L-methionine:3,4-dihydroxy-trans-cinnamate; caffeate O-methyltransferase
EC numbers: 2.1.1.68 (caffeate O-methyltransferase)
Source identifiers: KEGG R06575, ModelSEED rxn04429
MetaNetX MNXR143579
